Redox reaction; Synthesis: reactions of human microbiome metabolites

Source: MiMeDB, the Microbial Metabolites Database

Reactions (main precursor => main product):
di-mu-Sulfido-diiron(2+) => di-mu-Sulfido-diiron(1+); enzyme: Pyruvate synthase subunit PorB; found in 29 microbes, among them Methanothermobacter thermautotrophicus, Pyrococcus horikoshii, Methanosarcina barkeri, Methanothermobacter marburgensis, Pyrococcus endeavori, Thermococcus litoralis, Pyrococcus furiosus, Methanocaldococcus jannaschii, Thermococcus kodakarensis, Pyrococcus abyssi, Thermotoga maritima, Desulfocurvibacter africanus, Moorella thermoacetica; source RHEA
alpha-Ketoglutarate => di-mu-Sulfido-diiron(1+); enzyme: 2-oxoglutarate synthase subunit KorA; found in 14 microbes, among them Methanothermobacter thermautotrophicus, Archaeoglobus fulgidus, Methanothermobacter marburgensis, Methanocaldococcus jannaschii, Mycobacterium tuberculosis; source RHEA